4-hydroxynonenal-modified proteins

Organism: Plasmodium falciparum 3D7
Source: Malaria Parasite Metabolic Pathways (MPMP)

Category: Biochemistry > Redox Metabolism

Roles in the map and the genes that fill them:
- PF3D7_0818900: PfHsp70-1
- PF3D7_1311900: V-type proton ATPase catalytic subunit A
- PF3D7_1015900: enolase
- PF3D7_0502000: vacuolar protein sorting-associated protein 11, putative
- PF3D7_0729900
- PF3D7_0917900: PfHsp70-2
